RLF (rearranged L-myc fusion)
Signalling relations curated in SPIKE. Organism: Homo sapiens.

Interacts with: PRPF40A (IP) [PMID 15231748, 16713569]; GCH1 (Y2H) [PMID 17145710]